A mathematical model


Species
- HS surface: symbol s1; protein; initial 0.1
- early endosome: symbol s2; protein; initial 0.4
- late endosome: symbol s3; protein; initial 0.4
- s5: degraded; initial 0
- golgi: symbol s6; protein; initial 0.155; fixed
- s8: degraded; initial 0
- lysosome: symbol s4; complex; initial 0.85

Reactions
1. k3: golgi => HS surface
   rate = s6 * k3
   with k3 = 0.96 substance
2. k1: HS surface => early endosome
   rate = s1 * k1
   with k1 = 0.025 substance
3. k2: early endosome => HS surface
   rate = s2 * k2
   with k2 = 0.075 substance
4. k6: early endosome => late endosome
   rate = s2 * k6
   with k6 = 0.01 substance
5. k7: late endosome => lysosome
   rate = s3 * k7
   with k7 = 0.01 substance
6. k8: lysosome => s5
   rate = s4 * k8
   with k8 = 0.005 substance
7. k4: HS surface => s8
   rate = s1 * k4
   with k4 = 0.1 substance

This is GiantsosAdams2013 - Growth of glycocalyx under static conditions (BioModels BIOMD0000000830, file MODEL1609100000_url.xml).

Publication: PMID 23805169

Giantsos-Adams2013 - Glycocalyx under shear stress conditions - Heparan Sulphate Endocytosis
This model is described in the article:
Heparan Sulfate Regrowth Profiles Under Laminar Shear Flow Following Enzymatic Degradation.
Giantsos-Adams KM, Koo AJ, Song S, Sakai J, Sankaran J, Shin JH, Garcia-Cardena G, Dewey CF.
Cell Mol Bioeng 2013 Jun; 6(2): 160-174
Abstract:
The local hemodynamic shear stress waveforms present in an artery dictate the endothelial cell phenotype. The observed decrease of the apical glycocalyx layer on the endothelium in atheroprone regions of the circulation suggests that the glycocalyx may have a central role in determining atherosclerotic plaque formation. However, the kinetics for the cells' ability to adapt its glycocalyx to the environment have not been quantitatively resolved. Here we report that the heparan sulfate component of the glycocalyx of HUVECs increases by 1.4-fold following the onset of high shear stress, compared to static cultured cells, with a time constant of 19 h. Cell morphology experiments show that 12 h are required for the cells to elongate, but only after 36 h have the cells reached maximal alignment to the flow vector. Our findings demonstrate that following enzymatic degradation, heparan sulfate is restored to the cell surface within 12 h under flow whereas the time required is 20 h under static conditions. We also propose a model describing the contribution of endocytosis and exocytosis to apical heparan sulfate expression. The change in HS regrowth kinetics from static to high-shear EC phenotype implies a differential in the rate of endocytic and exocytic membrane turnover.